Fatty acid biosynthesis             (decanoic acid; c10:0) in Acinetobacter baumannii AYE
Subsystem of Curated model of A. baumannii AYE (BioModels MODEL2406250007), a genome-scale metabolic model of Acinetobacter baumannii AYE. It holds 1 reaction and 8 genes.

1. DECACP
   Acetyl-ACP + 4 Malonyl-[acyl-carrier protein] + 8 NADPH → 4 Acyl carrier protein + 4 CO2 + Decanoyl acyl carrier protein + 8 NADP+  (cytosol)
   Genes: ABAYE_RS07935 or ABAYE_RS08850 or ABAYE_RS11380 or (ABAYE_RS14915 and ABAYE_RS16180 and ABAYE_RS14690 and ABAYE_RS12850 and ABAYE_RS08270)